# IPO7
Organism: Homo sapiens
Identifier: O95373
Protein name: Importin-7

Regulation collected from pathway and interaction resources:
- MYC (Myc proto-oncogene protein) activates IPO7 [SPIKE; PMID 17093053]
- MYC (Myc proto-oncogene protein) induces transcription of IPO7 [ENCODE-proximal, TRRUST, DoRothEA confidence D; PMID 22284678]
- TP53 (Cellular tumor antigen p53) represses transcription of IPO7 [TRRUST, DoRothEA confidence D; PMID 22284678]
- Binding partners, no direction known: CFTR [HINT, SPIKE; PMID 17110338, 26618866, 17145710]; KPNB1 [HINT, HPRD; PMID 26496610, 35271311, 9214382, 10228156]; RAN [HINT, HPRD, SPIKE; PMID 27114554, 35271311, 9214382, 17145710]

Intercellular roles and location: intracellular